Organism: Campylobacter jejuni (strain RM1221)

Member: Elongation factor P, gene efp (CJE0655), UniProt Q5HVL5
  Location: Cytoplasm
  Function: Involved in peptide bond synthesis. Stimulates efficient translation and peptide-bond synthesis on native or reconstituted 70S ribosomes in vitro. Probably functions indirectly by altering the affinity of the ribosome for aminoacyl-tRNA, thus increasing their reactivity as acceptors for peptidyl transferase.
  Evidence for the pathway: by sequence model

Pathway: polypeptide chain elongation (protein biosynthesis) in Campylobacter jejuni (strain RM1221).
